A compound

Properties:
- Formula: C21H28F2O3
- Exact mass: 366.2007
- Mol weight: 366.442

This compound is 6alpha,9-Difluoro-11beta-hydroxypregn-4-ene-3,20-dione.
KEGG compound C15381
Also called: 6alpha,9-Difluoro-11beta-hydroxyprogesterone

Cross-references:
- PubChem: 17396378
- ChEBI: 79882
- NIKKAJI: J2.794.275J
